# COL6A1
Organism: Homo sapiens
Identifier: P12109
Protein name: Collagen alpha-1(VI) chain

Regulation collected from pathway and interaction resources:
1. SREBF1 (Sterol regulatory element-binding protein 1) induces transcription of COL6A1 [ExTRI, GEREDB, NTNU.Curated; PMID 14697233, 23221806]
2. SMAD3 (SMAD family member 3) induces transcription of COL6A1 [RegNetwork, TFactS, TRED, DoRothEA confidence A; PMID 11279127]
3. Transcription factors without a cited paper, each induces transcription of COL6A1: JUN, SP1 [TFactS]
4. hsa-miR-202-3p targets the mRNA of COL6A1 [miRTarBase; PMID 37226011]
5. Binding partners, no direction known: LAMB1 [HPRD, SPIKE; PMID 10407855, 16713569]

Intercellular roles and location: ecm, extracellular, intracellular, ligand regulator, secreted